Tachykinin receptors bind tachykinins
Signed pathway graph from Reactome. Organism: Homo sapiens.
Genes (5): TAC1, TAC3, TACR1, TACR2, TACR3

- Substance P receptor:Substance P peptide is a complex of TAC1, TACR1
- Neuromedin K receptor:Neurokinin B peptide is a complex of TAC3, TACR3
- Substance K receptor:Neurokinin A peptide is a complex of UniProt:P21452 TACR2 subunit 1 398 1-398, TAC1